Complex: WNK1-SPAK complex
Species: Homo sapiens
Database: CORUM
Functions: response to osmotic stress; excretion; detection of osmotic stimulus
Disease: WNK1 is mutated in Gordon's hypertension syndrome.
Purification: coimmunoprecipitation
Reference: PMID 17190791

Subunits (2):
- WNK1 (WNK lysine deficient protein kinase 1): Serine/threonine-protein kinase WNK1
- STK39 (serine/threonine kinase 39): STE20/SPS1-related proline-alanine-rich protein kinase
